An enzyme

## Reaction
GDP-beta-L-fucose + beta-D-galactosyl-(1->3)-N-acetyl-beta-D-glucosaminyl-R = GDP + alpha-L-fucosyl-(1->2)-beta-D-galactosyl-(1->3)-N-acetyl-beta-D-glucosaminyl-R

## Reactions in KEGG
GDP-L-fucose + G00038 <=> GDP + Type IB glycolipid (R06170)
GDP-L-fucose + beta-D-Galactosyl-R <=> GDP + alpha-L-Fucosyl-1,2-beta-D-galactoside (R04081)
GDP-L-fucose + Galactosylgloboside <=> GDP + Globo-H (R05968)
GDP-L-fucose + Paragloboside <=> GDP + IV2Fuc-nLc4Cer (R06024)
GDP-L-fucose + Gal-TypeIIA glycolipid <=> GDP + Type IIIH glycolipid (R06031)
GDP-L-fucose + nLc6Cer <=> GDP + VI2Fuc-nLc6 (R06035)
GDP-L-fucose + G00073 <=> GDP + G00074 (R06041)
GDP-L-fucose + iso-nLc8Cer <=> GDP + Monofucosyllactoisooctaosylceramide (R06085)
GDP-L-fucose + Monofucosyllactoisooctaosylceramide <=> GDP + G00079 (R06086)
GDP-L-fucose + iso-nLc8Cer <=> GDP + Monofucosyllactoisooctaosylceramide (R06089)
GDP-L-fucose + Monofucosyllactoisooctaosylceramide <=> GDP + G00079 (R06090)
GDP-L-fucose + Lc4Cer <=> GDP + IV2Fuc-Lc4Cer (R06156)

## Substrates
GDP-beta-L-fucose; beta-D-galactosyl-(1->3)-N-acetyl-beta-D-glucosaminyl-R

## Products
GDP; alpha-L-fucosyl-(1->2)-beta-D-galactosyl-(1->3)-N-acetyl-beta-D-glucosaminyl-R

## Pathways
Glycosphingolipid biosynthesis - lacto and neolacto series (map00601)
Glycosphingolipid biosynthesis - globo and isoglobo series (map00603)
Metabolic pathways (map01100)

This enzyme is type 1 galactoside alpha-(1,2)-fucosyltransferase.
EC 2.4.1.69
Class: Transferases > Glycosyltransferases > Hexosyltransferases
Systematic name: GDP-beta-L-fucose:beta-D-galactosyl-(1->3)-N-acetyl-beta-D-glucosaminyl-R alpha-(1,2)-L-fucosyltransferase (configuration-inverting)
Also called: galactoside 2-alpha-L-fucosyltransferase (ambiguous); blood group H alpha-2-fucosyltransferase (ambiguous); guanosine diphosphofucose-galactoside 2-L-fucosyltransferase; alpha-(1->2)-L-fucosyltransferase (ambiguous); alpha-2-fucosyltransferase (ambiguous); alpha-2-L-fucosyltransferase (ambiguous); blood-group substance H-dependent fucosyltransferase (ambiguous); guanosine diphosphofucose-glycoprotein 2-alpha-fucosyltransferase (ambiguous); guanosine diphosphofucose-beta-D-galactosyl-alpha-2-L-fucosyltransferase (ambiguous); guanosine diphosphofucose-galactosylacetylglucosaminylgalactosylglucosylceramide alpha-L-fucosyltransferase (ambiguous); guanosine diphosphofucose-glycoprotein 2-alpha-L-fucosyltransferase (ambiguous); secretor-type beta-galactoside alpha1->2fucosyltransferase; beta-galactoside alpha1->2fucosyltransferase (ambiguous); GDP-beta-L-fucose:beta-D-galactosyl-R 2-alpha-L-fucosyltransferase (ambiguous); FUT2 (gene name); GDP-beta-L-fucose:beta-D-galactosyl-(1->3)-N-acetyl-beta-D-glucosaminyl-(1->3)-beta-D-galactosyl-(1->4)-beta-D-glucosyl-(1<->1)-ceramide 2-alpha-L-fucosyltransferase

## Comment
The enzyme acts on a glycoconjugates where R (see reaction) is a glycoprotein or glycosphingolipid. The recognized moiety of the substrate is known as a type 1 histo-blood group antigen precursor disaccharide, and the action of the enzyme produces an H type 1 antigen. In humans the main enzyme performing this reaction is encoded by the FUT2 gene (also known as the Secretor gene), which is also able to act on type 2 substrates (see EC 2.4.1.344). The enzyme from the bacterium Helicobacter pylori cannot act on type 2 substrates.

## Orthologs
bifunctional glycosyltransferase PgtA (PGTA, K12245)
galactoside 2-L-fucosyltransferase 1/2 (FUT1_2, K00718): human FUT1, FUT2

## History
EC 2.4.1.69 created 1972 (EC 2.4.1.89 created 1976, incorporated 1984), modified 2002, modified 2017

## References
Beyer TA and Hill RL. Enzymatic properties of the beta-galactoside alpha 1 leads to 2 fucosyltransferase from porcine submaxillary gland. J Biol Chem 255:5373-9 (1980) PMID:7372640
Beyer TA et al. Purification to homogeneity of H blood group beta-galactoside alpha 1 leads to 2 fucosyltransferase from porcine submaxillary gland. J Biol Chem 255:5364-72 (1980) PMID:6246105
Kumazaki T and Yoshida A. Biochemical evidence that secretor gene, Se, is a structural gene encoding a specific fucosyltransferase. Proc Natl Acad Sci U S A 81:4193-7 (1984) PMID:6588382
Koda Y et al. Structure and expression of the gene encoding secretor-type galactoside 2-alpha-L-fucosyltransferase (FUT2). Eur J Biochem 246:750-5 (1997) PMID:9219535
Wang G et al. Novel Helicobacter pylori alpha1,2-fucosyltransferase, a key enzyme in the synthesis of Lewis antigens. Microbiology 145 ( Pt 11):3245-53 (1999) PMID:10589734
